A biosynthetic gene cluster
Organism: Streptomyces sp. MJ635-86F5 (NCBI taxon 1321967)
Biosynthetic class: PKS
Locus: AB818354.1
Annotation: completeness unknown, quality questionable.

Genes, in cluster order
- BAO66509.1 (346 aa, - strand): SAM-dependent methyltransferase. predicted role: biosynthetic, additional
- BAO66510.1 (163 aa, - strand): putative transcriptional regulator
- BAO66511.1 (224 aa, - strand): phosphopantetheinyl transferase. predicted role: biosynthetic, additional; domain order ACPS
- BAO66512.1 (284 aa, - strand): metallophosphatase
- cmiC1 (BAO66513.1; 256 aa, - strand): dTDP-6-deoxy-L-hexose-3-O-methyltransferase
- cmiC2 (BAO66514.1; 347 aa, - strand): 4-ketoreductase. predicted role: biosynthetic, additional; domain order NAD_binding_4
- cmiM1 (BAO66515.1; 292 aa, - strand): retinol dehydrogenase. predicted role: biosynthetic, additional; domain order PKS_KR
- cmiM2 (BAO66516.1; 288 aa, - strand): xylose isomerase
- cmiR1 (BAO66517.1; 256 aa, + strand): type II thioesterase. predicted role: biosynthetic, additional; domain order Thioesterase
- cmiC3 (BAO66518.1; 196 aa, + strand): dTDP-4-deoxyglucose 3,5-epimerase. predicted role: biosynthetic, additional; domains dTDP_sugar_isom
- cmiP1 (BAO66519.1; 3586 aa, - strand): type I polyketide synthase. predicted role: biosynthetic; domain order PKS_PP - PKS_KS(Modular-KS) - PKS_AT - PKS_DH - PKS_PP - PKS_KS(Modular-KS) - PKS_AT - PKS_DH - PKS_ER - PKS_KR - ACP
- cmiR2 (BAO66520.1; 251 aa, - strand): TetR-type transcriptional regulator. predicted role: regulatory
- cmiR3 (BAO66521.1; 326 aa, + strand): ABC transporter. predicted role: transport
- cmiR4 (BAO66522.1; 281 aa, + strand): ABC transporter. predicted role: transport
- cmiM3 (BAO66523.1; 288 aa, + strand): carveol dehydrogenase. predicted role: biosynthetic, additional; domain order PKS_KR
- cmiM4 (BAO66524.1; 412 aa, - strand): P450 monooxygenase. predicted role: biosynthetic, additional; domains p450
- cmiS1 (BAO66525.1; 191 aa, + strand): putative NRPS accessory protein
- cmiP2 (BAO66526.1; 724 aa, + strand): type I polyketide synthase. predicted role: biosynthetic, additional; domain order PKS_KR - ACP
- cmiS2 (BAO66527.1; 375 aa, + strand): FAD-dependent glycine oxydase. predicted role: biosynthetic, additional; domains DAO
- cmiP3 (BAO66528.1; 1044 aa, - strand): type I polyketide synthase. predicted role: biosynthetic; domain order PKS_KS(Modular-KS) - PKS_AT - PKS_DH
- cmiP4 (BAO66529.1; 5230 aa, - strand): type I polyketide synthase. predicted role: biosynthetic; domain order PKS_KS(Hybrid-KS) - PKS_AT - ACP - PKS_KS(Modular-KS) - PKS_AT - PKS_DH - PKS_ER - PKS_KR - ACP - PKS_KS(Modular-KS) - PKS_AT - PKS_DH - PKS_ER - PKS_KR - PKS_PP - PKS_Docking_Cterm
- cmiS3 (BAO66530.1; 516 aa, - strand): nonribosomal peptide synthase. predicted role: biosynthetic, additional; domain order AMP-binding
- cmiS4 (BAO66531.1; 78 aa, + strand): peptidyl carrier protein. predicted role: biosynthetic, additional; domain order PP-binding
- cmiS5 (BAO66532.1; 317 aa, - strand): acyltransferase. predicted role: biosynthetic, additional; domain order PKS_AT
- cmiS6 (BAO66533.1; 527 aa, + strand): nonribosomal peptide synthase. predicted role: biosynthetic, additional; domain order AMP-binding
- cmiM5 (BAO66534.1; 413 aa, + strand): glycosyltransferase. predicted role: biosynthetic, additional; domains MGT
- cmiC4 (BAO66535.1; 332 aa, - strand): 3-ketoreductase. predicted role: biosynthetic, additional
- cmiC5 (BAO66536.1; 512 aa, - strand): NDP-hexose 2,3-dehydratase
- cmiC6 (BAO66537.1; 332 aa, - strand): dTDP-glucose 4,6-dehydratase. predicted role: biosynthetic, additional; domain order NAD_binding_4
- cmiC7 (BAO66538.1; 354 aa, - strand): NDP-1-glucose synthase. predicted role: biosynthetic, additional; domains NTP_transf_3
- cmiP5 (BAO66539.1; 2653 aa, - strand): type I polyketide synthase. predicted role: biosynthetic; domain order PKS_KS(Modular-KS) - PKS_AT - PKS_KR - PKS_PP - PKS_KS(Modular-KS) - PKS_AT - PKS_PP - PKS_Docking_Cterm
- cmiM6 (BAO66540.1; 297 aa, - strand): putative proline iminopeptidase. predicted role: biosynthetic, additional; domains PF00561, Abhydrolase_6
- cmiP6 (BAO66541.1; 2003 aa, - strand): type I polyketide synthase. predicted role: biosynthetic; domain order PKS_KS(Modular-KS) - PKS_AT - PKS_DH - PKS_KR - ACP - Thioesterase
- cmiP7 (BAO66542.1; 5200 aa, - strand): type I polyketide synthase. predicted role: biosynthetic; domain order PKS_Docking_Nterm - PKS_KS(Modular-KS) - PKS_AT - PKS_DH - PKS_KR - ACP - PKS_KS(Modular-KS) - PKS_AT - PKS_DH - PKS_KR - PKS_PP - PKS_KS(Modular-KS) - PKS_AT - PKS_DH - PKS_KR - PKS_PP - PKS_Docking_Cterm
- cmiP8 (BAO66543.1; 1625 aa, - strand): type I polyketide synthase. predicted role: biosynthetic; domain order PKS_Docking_Nterm - PKS_KS(Modular-KS) - PKS_AT - PKS_KR - PKS_PP - PKS_Docking_Cterm
- cmiM7 (BAO66544.1; 289 aa, - strand): xylose isomerase
- cmiR5 (BAO66545.1; 918 aa, - strand): LuxR-type transcriptional regulator. predicted role: regulatory
- BAO66546.1 (895 aa, + strand): LuxR-type transcriptional regulator. predicted role: regulatory
- BAO66547.1 (531 aa, - strand): cyclohexanecarboxylate-CoA ligase. predicted role: biosynthetic, additional; domain order AMP-binding
- BAO66548.1 (486 aa, - strand): purine cytosine permease

References: PMID 24014395

This cluster makes cremimycin (MIBiG BGC0000042).

Compounds
- cremimycin: C35H53NO9, 631.3720 Da; SMILES CCCCCCC1CC(=O)CCCC(O)C\C(O)=C2/C(CC(O[C@H]3C[C@H](OC)[C@H](O)[C@@H](C)O3)C2=O)\C=C(/C)\C=C/C=C\C(=O)N1; bioactivity: antibacterial, antifungal; database ids npatlas:NPA015915, pubchem:6449106